Pathway figure: General unfolded protein response pathway during ER stress
Paper: The aftermath of the interplay between the endoplasmic reticulum stress response and redox signaling. Kashi Raj Bhattarai, et al. Exp Mol Med. 2021 Feb;53(2):151-167. PMC8080639, F1
Text mining of the figure suggests these Homo sapiens genes: TRAF2, ATF6, EIF2A, ATF4, XBP1
Text mining of the figure suggests these Mus musculus genes: Traf2, Atf6, Eif2a, Atf4, Xbp1

Caption: GRP78/BiP, an ER chaperone, is closely associated with three sensors of the UPR, IRE1, PERK, and ATF6, inhibiting them under normal physiological conditions. Upon ER stress or misfolded protein accumulation, GRP78 dissociates from all these UPR transducers and permits stress sensors to activate downstream signaling. A different signal transduction system activates each pathway. The most conserved signal transducer, IRE1 (which contains a serine/threonine kinase and an RNase domain on its cytosolic side), undergoes homodimerization and autophosphorylation, and its activation mediates the activation of its RNase domain to produce spliced XBP1 mRNA, which is the active isoform of XBP1 that is translocated to the nucleus to increase UPR target genes, including chaperones and ERAD. The RNase domain of IRE1 also regulates the RIDD (regulated IRE1-dependent decay) pathway, where IRE1 degrades ER membrane-localized mRNAs through its RNase activity, resulting in a reduction in the amount of protein imported into the ER lumen. Similarly, during ER stress, the cytosolic domain of IRE1 interacts with TRAF2 and activates the downstream kinase ASK1, enhancing the activated JNK pathway and triggering apoptosis. Similarly, activation of PERK increases the phosphorylation of the alpha subunit of the translation protein eIF2, which attenuates protein translation to reduce ER protein overload, while paradoxically upregulating ATF4 mRNA, which targets the activation of proapoptotic CHOP and other UPR target genes. Upon sensing ER stress, a third UPR transducer, ATF6 alpha, is translocated to the Golgi apparatus, where it undergoes cleavage by site-1 and site-2 proteases. The cleaved fragments are then translocated to the nucleus and activate the transcriptional target genes of ATF6, including chaperones and XBP1. Adaptive response failure may not resolve ER stress and may upregulate UPR signaling to induce apoptosis.
